SEC11A: innate immunity interactions
Curated in InnateDB. Organism: Homo sapiens.

- SEC11A interacts with POLR2F (transcriptional regulation; SEC11A dna). chromatin immunoprecipitation assay, lymphocyte, Burkitt lymphoma cell line, PMID 23994473